Pathway figure: One-carbon metabolism around the folate cycle, methionine cycle and trans-sulfuration pathway
Paper: Serine, glycine and one-carbon metabolism in cancer (Review). Sijing Pan, et al. Int J Oncol. 2021 Feb;58(2):158-170. PMC7864012, F2
Text mining of the figure suggests these Homo sapiens genes: GLDC, DHFR, MTHFR, BHMT, MTR, CBS, CTH

Caption: Overview of one-carbon metabolism around the folate cycle, methionine cycle and trans-sulfuration pathway. The folate cycle provides one carbon for the methionine cycle, as well as homocysteine, an intermediate product of the methionine cycle, which can be converted into GSH through the trans-sulfuration pathway. Yellow ovals represent metabolic enzymes. 3-PG, 3-phosphoglycerate; BHMT, betaine homocysteine methyltransferase; CBS, cystathionine β-synthase; CTH, cystathionase; DHFR, dihydrofolate reductase; DMG, dimethylglycine; F-THF, 10-formyltetrahydrofolate; GLDC, glycine dehydrogenase; GSH, glutathione; HMT, histone methyl transferase; MAT, methionine adenosyltransferase; me-THF, 5,10-methylenetetrahydrofolate; mTHF, 5-methyl-tetrahydrofolate; MTHFD, methylenetetrahydrofolate dehydrogenase; MTHFR, methylenetetrahydrofolate reductase; MTR, methionine synthase; SAH, S-adenosyl homocysteine; SAHH, SAH hydrolase; SAM, S-adenosylmethionine; SHMT, serine hydroxymethyltransferase; SSP, serine synthesis pathway; THF, tetrahydrofolate.
